(S)-alpha-hydroxyglutarate-gamma-lactone + H2O = 2-hydroxyglutarate + H(+)
Rhea reaction RHEA:36367

Left side:
- (S)-alpha-hydroxyglutarate-gamma-lactone [(S)-α-hydroxyglutarate-γ-lactone]: CHEBI:73673; formula C5H5O4, charge -1; SMILES O=C1CC[C@@H](C(=O)[O-])O1
- H2O [water]: CHEBI:15377; formula H2O, charge 0; SMILES O
Right side:
- 2-hydroxyglutarate [2-hydroxyglutarate(2−)]: CHEBI:11596; formula C5H6O5, charge -2; SMILES O=C([O-])CCC(O)C(=O)[O-]
- H(+) [hydron]: CHEBI:15378; formula H, charge 1; SMILES [H+]
Reaction SMILES (left to right): O=C1CC[C@@H](C(=O)[O-])O1.[H]O[H]>>O=C([O-])CCC(O)C(=O)[O-].[H+]
Status: approved, chemically balanced.

Literature: PMID:16328442, PMID:14576976
